Lipopolysaccharide/TLR4 signalling lipopolysaccharide recognition.Notes: Overview of LPS/TLR4 signalling LPS recognition is facilitated by lipopolysaccharide-binding protein and CD14, and is mediated by TLR4/MD-2 receptor complex
Challenge models to assess new therapies in chronic obstructive pulmonary disease. René van der Merwe, et al. Int J Chron Obstruct Pulmon Dis. 2012;7:597-605. PMC3459659, F1

Lipopolysaccharide/TLR4 signalling lipopolysaccharide recognition.Notes: Overview of LPS/TLR4 signalling LPS recognition is facilitated by lipopolysaccharide-binding protein and CD14, and is mediated by TLR4/MD-2 receptor complex. LPS/TLR4 signalling can be separated into MyD88-dependent and MyD88-independent pathways, which mediate the activation of proinflammatory cytokine and type I interferon genes. Copyright © 2008, Elsevier. Reprinted with permission from Lu YC, Yeh WC, Ohashi PS. LPS/TLR4 signal transduction pathway. Cytokine. 2008;42(4):145–151.Abbreviations: LPS, lipopolysaccharide; LBP, ligand-binding protein; CD, cluster of differentiation; MyD88, myeloid differentiation primary response gene 88; TLR4, toll-like receptor 4; TIRAP, toll-interleukin-1 receptor domain-containing adaptor protein; TRIF, toll-interleukin-1 receptor domain-containing adaptor inducing IFN-b; TRAM, TRIF-related adaptor molecule; NF-kB, nuclear factor kappa beta.

Possible Homo sapiens genes, matched automatically to the figure's text: LBP, CD14, TLR4, TIRAP, MYD88
